Proposed model for the role of TLR4 signaling pathway in GC cell proliferation
Activation of TLR4 signaling promotes gastric cancer progression by inducing mitochondrial ROS production. X Yuan, et al. Cell Death Dis. 2013 Sep;4(9):e794. PMC3789192, F6

Proposed model for the role of TLR4 signaling pathway in GC cell proliferation. A drawing depicts the hypothetical role of TLR4 signaling in GC cell proliferation. We hypothesize that increased ROS generation, resulting from the activation of TLR4 signaling, mediates the activation of phosphorylated Akt, and then induces NF-κB p65 nuclear translocation, which leads to GC cell proliferation

Text mining of the figure suggests these Homo sapiens genes: AKT2, AKT3, TLR4, AKT1, IRF6, NFKB1
